Choline transporter-like protein 4 (gene SLC44A4, UniProt A3KMY4, BMDBP02083)

Organism: Bos taurus
Type: enzyme
Specific function: Choline transporter that plays a role in the choline-acetylcholine system and is required to the efferent innervation of hair cells in the olivocochlear bundle for the maintenance of physiological function of outer hair cells and the protection of hair cells from acoustic injury (By similarity). Also described as a thiamine pyrophosphate transporter in colon, may mediate the absorption of microbiota-generated thiamine pyrophosphate and contribute to host thiamine (vitamin B1) homeostasis (By similarity).

Associated metabolites:
Choline